Organism: Homo sapiens
Source: CollecTRI2
Regulator class: other regulator or complex
Content: signed links from curated resources and from text mining of abstracts (ExTRI2); counts in brackets are statements of an increase or a decrease

Activated targets (2):
- EGR1 (early growth response 1): SIGNOR (2 up, 0 down); PMID 22228178
- SLC4A2 (solute carrier family 4 member 2): SIGNOR (2 up, 0 down); PMID 22228178

Regulator: GAST (gastrin)
